Diphenhydramine
Equus caballus, Comparative Toxicogenomics Database, MeSH D004155

Diphenhydramine analog results in decreased activity of protein:
- BCHE (PMID 236606)

Diphenhydramine results in decreased activity of protein:
- BCHE (PMID 236606)

Interactions in context:
- Protons inhibits the reaction [Diphenhydramine results in decreased activity of BCHE protein] (PMID 236606)
- Protons promotes the reaction [Diphenhydramine results in decreased activity of BCHE protein] (PMID 236606)
